CSNK2A2
Organism: Homo sapiens
Modification: phosphorylation
Protein name: Casein kinase II subunit alpha'

Substrates and sites (the sources may list a subunit or partner of the modifying enzyme):
- ACACA: Ser29 [HPRD, KEA, SIGNOR; PMID 18212344, 18452278, 18669648, 18691976, 18767875, 19413330, 19415658, 19651622, 19664994, 19664995, 20068231, 20166139, 2900140, 15302935, 17081983, 17570479]; Ser66 [HPRD, KEA, PhosphoSite, phosphoELM; PMID 18212344, 18452278, 18669648, 18691976, 18767875, 19413330, 19415658, 19651622, 19664994, 19664995, 20068231, 20166139, 2900140, 15302935, 17081983]
- ANP32A: Ser158 [HPRD, KEA, PhosphoSite, phosphoELM; PMID 15287743]; Ser204 [KEA, PhosphoSite, phosphoELM; PMID 15287743]
- APEX1: Ser290 [KEA, phosphoELM; PMID 10023679]
- AQP4: Ser254 [KEA; PMID 11742978]; Ser263 [KEA; PMID 11742978]; Ser276 [HPRD, KEA, SIGNOR, phosphoELM; PMID 11742978]; Ser285 [HPRD, KEA, SIGNOR, phosphoELM; PMID 11742978]; Ser294 [KEA; PMID 11742978]; Ser316 [HPRD, KEA, SIGNOR, phosphoELM; PMID 11742978]
- ARRB2: Thr382 [HPRD, KEA, SIGNOR; PMID 11877451]; Thr403 [HPRD, PhosphoSite, phosphoELM]
- ATF1: Ser36 [HPRD, KEA, PhosphoSite, phosphoELM; PMID 9685505]
- BID: Thr59 [HPRD, KEA, SIGNOR; PMID 11583622]; Ser64 [HPRD, KEA, SIGNOR; PMID 11583622]; Thr105 [HPRD, KEA, PhosphoSite, phosphoELM; PMID 11583622]; Ser110 [HPRD, KEA, phosphoELM; PMID 11583622]
- C1R: Ser206 [KEA; PMID 8635594, 96221263]
- CABP1: Ser120 [KEA; PMID 14685260]; Ser180 [KEA; PMID 14685260]
- CALM1: Thr80 [KEA, phosphoELM; PMID 92065884]; Ser102 [KEA, phosphoELM; PMID 92065884]
- CALM2: Thr80 [KEA, phosphoELM; PMID 92065884]; Ser102 [KEA, phosphoELM; PMID 92065884]
- CALM3: Thr80 [KEA, phosphoELM; PMID 92065884]; Ser102 [KEA, phosphoELM; PMID 92065884]
- CANX: Ser554 [HPRD, KEA, PhosphoSite, phosphoELM; PMID 17081983, 9642293]; Ser564 [HPRD, KEA, PhosphoSite, phosphoELM; PMID 17081983, 9642293]
- CASQ2: Ser385 [HPRD, KEA, PhosphoSite, SIGNOR; PMID 1985907]
- CAV1: Ser88 [HPRD, KEA, SIGNOR, phosphoELM; PMID 8058322]
- CCAR2: Thr454 [SIGNOR; PMID 24962073]
- CCNH: Thr315 [HPRD, KEA, PhosphoSite, phosphoELM; PMID 12140753, 17081983]
- CD5: Ser482 [HPRD, KEA, PhosphoSite, phosphoELM; PMID 9834084]; Ser483 [HPRD, KEA, PhosphoSite, phosphoELM; PMID 9834084]; Ser485 [HPRD, KEA, PhosphoSite, phosphoELM; PMID 9834084]
- CDC25B: Ser172 [KEA; PMID 12527891]; Ser173 [KEA; PMID 12527891]; Ser186 [HPRD, KEA, PhosphoSite, phosphoELM; PMID 12527891]; Ser187 [HPRD, KEA, PhosphoSite, phosphoELM; PMID 12527891]
- CDC34: Ser203 [HPRD, KEA, PhosphoSite, phosphoELM; PMID 11546811, 17570479]; Ser222 [HPRD, KEA, PhosphoSite, phosphoELM; PMID 11546811, 17570479]; Ser231 [HPRD, KEA, PhosphoSite, phosphoELM; PMID 11546811, 12037680, 17570479]; Thr233 [HPRD, KEA, PhosphoSite, phosphoELM; PMID 11546811, 17570479]; Ser236 [HPRD, PhosphoSite, phosphoELM]
- CDC37: Ser13 [HPRD, KEA, PhosphoSite, SIGNOR, phosphoELM; PMID 12930845, 15082798, 19413330, 20068231]
- CDH1: Ser851 [HPRD, KEA, phosphoELM; PMID 10671552]
- CDK1: Ser39 [HPRD, KEA, PhosphoSite, phosphoELM; PMID 1400350]
- CLTB: Ser11 [HPRD, KEA, SIGNOR; PMID 2874131, 3128543]; Ser13 [HPRD, KEA, SIGNOR; PMID 2874131, 3128543]
- CREM: Thr63 [HPRD, KEA; PMID 8404858]; Ser110 [HPRD, KEA; PMID 8404858]
- CSNK2B: Ser2 [HPRD, KEA, PhosphoSite, phosphoELM; PMID 17081983, 17570479, 1939094, 8269941]; Ser3 [HPRD, KEA, PhosphoSite, phosphoELM; PMID 17081983, 1939094]
- CTDP1: Ser575 [HPRD, KEA, PhosphoSite, SIGNOR, phosphoELM; PMID 12591939]; Ser740 [HPRD, KEA, PhosphoSite, SIGNOR, phosphoELM; PMID 12591939, 18669648, 19664994, 19664995, 15302935]
- CTNNB1: Ser29 [HPRD, PhosphoSite, SIGNOR; PMID 12432063]; Thr102 [HPRD, KEA, PhosphoSite, SIGNOR, phosphoELM; PMID 12432063]; Thr112 [HPRD, KEA, PhosphoSite, SIGNOR, phosphoELM; PMID 12432063]; Thr393 [HPRD, KEA, PhosphoSite, phosphoELM; PMID 12700239]
- DDIT3: Ser14 [KEA; PMID 12876286]; Ser15 [KEA; PMID 12876286]; Ser15 [KEA; PMID 12876286]; Ser30 [KEA; PMID 12876286]; Ser31 [KEA; PMID 12876286]; Ser37 [HPRD, PhosphoSite, phosphoELM]; Ser38 [HPRD, PhosphoSite, phosphoELM]; Ser53 [HPRD, PhosphoSite, phosphoELM]; Ser54 [HPRD, PhosphoSite, phosphoELM]
- EEF1B2: Ser106 [HPRD, KEA, PhosphoSite, SIGNOR, phosphoELM; PMID 14729942, 15302935, 15345747, 17287340, 17693683, 18212344, 18452278, 18491316, 18669648, 19413330, 19415658, 19651622, 19664994, 19664995, 20058876, 20068231, 20166139, 20230923, 8547318]; Ser112 [HPRD, KEA, PhosphoSite, SIGNOR; PMID 18669648, 19413330, 19415658, 20068231, 8547318]
- EGR1: Ser378 [HPRD, KEA, PhosphoSite, phosphoELM; PMID 8662759]
- EIF2B5: Ser717 [HPRD, KEA, PhosphoSite, SIGNOR, phosphoELM; PMID 11500362, 18669648]; Ser718 [HPRD, KEA, PhosphoSite, SIGNOR, phosphoELM; PMID 11500362, 18669648]
- EIF4EBP1: Ser112 [HPRD, KEA, PhosphoSite, SIGNOR, phosphoELM; PMID 11146653, 12588975, 18212344, 9806882]
- ERH: Thr18 [HPRD, KEA; PMID 9074495]; Ser24 [HPRD, KEA, PhosphoSite; PMID 9074495]
- ESR1: Ser167 [KEA; PMID 11139588, 11432835, 11507039, 7838153, 9528769]
- F5: Ser692 [HPRD, KEA, phosphoELM; PMID 9525959]
- FAF1: Ser289 [HPRD, KEA, PhosphoSite, phosphoELM; PMID 11378439, 11713579, 12832043]; Ser291 [HPRD, KEA, PhosphoSite, phosphoELM; PMID 11378439, 11713579, 12832043]
- FGF14: Ser228 [SIGNOR; PMID 26917740]; Ser230 [SIGNOR; PMID 26917740]
- GPI: Ser185 [KEA; PMID 11004567, 15637053]; Ser196 [HPRD, PhosphoSite, phosphoELM]
- GTF2A1: Ser241 [HPRD, KEA; PMID 11278496]; Ser242 [HPRD, KEA; PMID 11278496]; Ser277 [HPRD, KEA; PMID 11278496, 18452278]; Ser280 [HPRD, KEA, PhosphoSite, SIGNOR, phosphoELM; PMID 11278496]; Ser281 [HPRD, KEA, PhosphoSite, SIGNOR, phosphoELM; PMID 11278496, 17570479]; Ser282 [HPRD, KEA; PMID 11278496, 18452278]; Ser316 [HPRD, KEA, PhosphoSite, SIGNOR, phosphoELM; PMID 11278496, 18452278, 17570479]; Ser321 [HPRD, KEA, PhosphoSite, SIGNOR, phosphoELM; PMID 11278496, 18452278]
- GTF2A1L: Ser356 [HPRD, KEA, SIGNOR, phosphoELM; PMID 12107178]; Ser357 [HPRD, KEA, SIGNOR, phosphoELM; PMID 12107178]; Ser418 [HPRD, KEA, SIGNOR, phosphoELM; PMID 12107178]; Ser423 [HPRD, KEA, SIGNOR, phosphoELM; PMID 12107178]
- HDAC1: Ser421 [HPRD, KEA, PhosphoSite, SIGNOR, phosphoELM; PMID 11602581, 17287340, 18452278, 18669648, 18767875, 19413330, 19415658, 19651622, 20068231, 20166139, 17081983, 17570479]; Ser423 [HPRD, KEA, PhosphoSite, SIGNOR, phosphoELM; PMID 11602581, 17287340, 18452278, 18669648, 18767875, 19413330, 19415658, 19651622, 20068231, 20166139, 17081983, 17570479]
- HDAC2: Ser394 [HPRD, KEA, PhosphoSite, SIGNOR, phosphoELM; PMID 12082111, 16565220, 17081983, 17570479]; Ser422 [HPRD, KEA, PhosphoSite, SIGNOR, phosphoELM; PMID 12082111, 17081983, 17570479]; Ser424 [HPRD, KEA, PhosphoSite, SIGNOR, phosphoELM; PMID 12082111, 17081983, 17570479]
- HMGA1: Ser88 [HPRD, KEA; PMID 18452278, 19415658, 19651622, 20068231, 20166139, 2806554, 15302935, 16083285]; Ser91 [HPRD, KEA; PMID 18452278, 18491316, 19413330, 19415658, 19651622, 20068231, 20166139, 20187088, 2806554, 15302935, 16083285]; Ser92 [HPRD, KEA; PMID 18452278, 18491316, 19413330, 19415658, 19651622, 20068231, 20166139, 20187088, 2806554, 15302935, 16083285]; Ser99 [HPRD, KEA, PhosphoSite, SIGNOR, phosphoELM; PMID 18452278, 19415658, 19651622, 20068231, 20166139, 2806554, 15302935, 16083285]; Ser102 [HPRD, KEA, PhosphoSite, SIGNOR, phosphoELM; PMID 18452278, 18491316, 19413330, 19415658, 19651622, 20068231, 20166139, 20187088, 2806554, 15302935, 16083285]; Ser103 [HPRD, KEA, PhosphoSite, SIGNOR, phosphoELM; PMID 18452278, 18491316, 19413330, 19415658, 19651622, 20068231, 20166139, 20187088, 2806554, 15302935, 16083285]
- HNRNPC: Ser239 [HPRD; PMID 12564933, 17287340, 17693683, 18452278, 18669648, 18691976, 19413330, 19651622, 19664995, 20058876, 20068231, 20166139]; Ser247 [HPRD, KEA; PMID 12564933, 17287340, 17693683, 18452278, 18669648, 18691976, 19413330, 19651622, 19664995, 20058876, 20068231, 20166139, 15302935, 15687492, 17081983]; Ser260 [HPRD, KEA, PhosphoSite, SIGNOR, phosphoELM; PMID 12564933, 17287340, 17693683, 18452278, 18669648, 18691976, 19413330, 19651622, 19664995, 20058876, 20068231, 20166139, 15302935, 15687492, 17081983]
- HOXB7: Ser133 [HPRD, KEA, PhosphoSite, phosphoELM; PMID 11290787]; Thr204 [HPRD, KEA, PhosphoSite, phosphoELM; PMID 11290787]
- HSF1: Thr142 [HPRD, KEA, PhosphoSite, SIGNOR, phosphoELM; PMID 12659875, 15302935]
- HSP90AA1: Ser231 [KEA; PMID 15822905, 2492519, 89123325]; Ser263 [KEA; PMID 15822905, 2492519, 89123325]; Ser353 [HPRD, KEA, PhosphoSite, phosphoELM; PMID 15822905, 2492519, 89123325]; Ser385 [HPRD, KEA, PhosphoSite, phosphoELM; PMID 15822905, 2492519, 89123325]
- HSP90AB1: Ser226 [HPRD, KEA, PhosphoSite, phosphoELM; PMID 17081983, 2492519, 92065884]; Ser255 [HPRD, KEA, PhosphoSite, phosphoELM; PMID 15302935, 15822905, 16094384, 16565220, 17081983, 2492519, 92065884]
- HSPH1: Ser509 [HPRD, KEA, SIGNOR; PMID 10772927, 12558502]
- IFI16: Ser132 [HPRD, KEA, PhosphoSite, phosphoELM; PMID 11115400]
- IGFBP3: Ser138 [KEA; PMID 10650937]; Ser140 [KEA; PMID 10650937]; Ser144 [HPRD, PhosphoSite, phosphoELM]; Ser146 [HPRD, PhosphoSite, phosphoELM]
- IL16: Ser42 [HPRD, KEA; PMID 12450396]; Ser743 [HPRD, KEA, PhosphoSite, SIGNOR; PMID 12450396]
- IRS1: Ser24 [HPRD, KEA, PhosphoSite, phosphoELM; PMID 15849359, 8349691]
- JUN: Ser63 [KEA; PMID 11896587, 11948398, 15302935, 15378002, 8137421, 8654373]; Ser73 [KEA; PMID 11971971, 12531896, 15302935, 15378002, 8137421, 8654373]; Thr231 [HPRD, KEA, PhosphoSite, phosphoELM; PMID 11075956, 1516134]; Ser243 [HPRD, PhosphoSite, phosphoELM]; Ser249 [HPRD, KEA, PhosphoSite, phosphoELM; PMID 1516134, 8464713]
- KIF1C: Ser1092 [HPRD, KEA, PhosphoSite, SIGNOR, phosphoELM; PMID 10559254, 18669648, 20068231, 17081983]
- KLF1: Thr23 [HPRD, KEA, SIGNOR, phosphoELM; PMID 9722526]
- L1CAM: Ser1181 [HPRD, KEA, PhosphoSite, phosphoELM; PMID 17570479, 8592152]
- LGALS3: Ser6 [HPRD, KEA, PhosphoSite, phosphoELM; PMID 10961987, 8253806]; Ser12 [HPRD, KEA, PhosphoSite, phosphoELM; PMID 8253806]
- LIG1: Ser66 [HPRD, KEA, PhosphoNetworks, PhosphoSite, phosphoELM; PMID 10523317, 15302935, 17081983]
- MAX: Ser2 [HPRD, KEA, PhosphoSite, phosphoELM; PMID 11535131, 17081983, 7735324, 8247525, 9115440]; Ser11 [HPRD, KEA, PhosphoSite, phosphoELM; PMID 11535131, 17081983, 7735324, 8247525, 9115440]
- MEF2C: Ser59 [HPRD, KEA, phosphoELM; PMID 8663403]
- MS4A1: Ser231 [HPRD, KEA, PhosphoSite, SIGNOR, phosphoELM; PMID 7678037]; Thr250 [HPRD, KEA, PhosphoSite, SIGNOR, phosphoELM; PMID 7678037]; Ser289 [HPRD, KEA, SIGNOR, phosphoELM; PMID 7678037]
- MYB: Ser11 [HPRD, KEA, PhosphoSite, phosphoELM; PMID 11313925, 17570479, 7735324]; Ser12 [HPRD, KEA, PhosphoSite, phosphoELM; PMID 11313925, 7735324]
- MYCN: Ser261 [HPRD, KEA, PhosphoSite, SIGNOR, phosphoELM; PMID 1425701]; Ser263 [HPRD, KEA, PhosphoSite, SIGNOR, phosphoELM; PMID 1425701]
- MYF5: Ser49 [HPRD, KEA, PhosphoSite, SIGNOR, phosphoELM; PMID 9461343]; Ser133 [HPRD, KEA, PhosphoSite, SIGNOR, phosphoELM; PMID 9461343]
- NCF1: Ser208 [KEA, PhosphoSite, phosphoELM; PMID 11485312, 11535139]; Ser283 [KEA, PhosphoSite, phosphoELM; PMID 11485312, 11535139]; Ser348 [KEA, PhosphoSite, phosphoELM; PMID 11485312, 11535139, 15629715, 8089108, 8626435]
- NFKBIA: Ser32 [HPRD, KEA, PhosphoSite, phosphoELM; PMID 10398585, 10723127, 12138192, 12403772, 16007147, 7796813, 8601309, 8657102, 9214631, 9721103]; Ser36 [HPRD, KEA, PhosphoSite, phosphoELM; PMID 10398585, 10421793, 10783893, 12138192, 12403772, 16007147, 7796813, 8601309, 8657102, 9721103]; Ser283 [HPRD, KEA, PhosphoSite, phosphoELM; PMID 8622692]; Thr291 [HPRD, KEA, PhosphoSite, phosphoELM; PMID 10398585, 17570479, 8622692]
- NKX3-1: Thr89 [PhosphoSite, SIGNOR; PMID 16581776]; Thr93 [PhosphoSite, SIGNOR; PMID 16581776]
- OCLN: Thr404 [HPRD, KEA, PhosphoSite, phosphoELM; PMID 12804768]; Ser408 [HPRD, KEA, PhosphoSite, phosphoELM; PMID 12804768]
- PACS1: Ser278 [HPRD, KEA, PhosphoSite, phosphoELM; PMID 14633983]
- PGR: Ser81 [HPRD, KEA, PhosphoSite, phosphoELM; PMID 7983041]
- PIN4: Ser44 [HPRD, KEA, PhosphoSite, phosphoELM; PMID 12860119]
- POLR2F: Ser2 [HPRD, KEA, PhosphoSite, phosphoELM; PMID 11486042, 17570479]
- PPP1R1B: Ser9 [KEA; PMID 2557337]; Ser45 [HPRD, KEA, PhosphoSite, SIGNOR; PMID 17570479, 2557337]; Ser66 [HPRD, KEA; PMID 2557337]; Ser102 [HPRD, KEA, PhosphoSite, SIGNOR; PMID 17570479, 2557337]
- PPP1R2: Ser87 [HPRD, KEA, PhosphoSite, SIGNOR, phosphoELM; PMID 18491316, 18669648, 8288648, 15302935]; Ser121 [HPRD, KEA, PhosphoSite, SIGNOR, phosphoELM; PMID 17287340, 18088087, 18212344, 18491316, 19415658, 19651622, 20068231, 20166139, 8288648, 15302935, 17081983]; Ser122 [HPRD, KEA, PhosphoSite, SIGNOR, phosphoELM; PMID 17287340, 18088087, 18212344, 18491316, 18767875, 19415658, 19651622, 20068231, 20166139, 8288648, 15302935, 17081983]
- PPP1R8: Thr19 [KEA; PMID 9407077]; Ser62 [KEA; PMID 9407077]; Thr161 [HPRD, KEA, SIGNOR, phosphoELM; PMID 9407077]; Ser204 [HPRD, KEA, SIGNOR, phosphoELM; PMID 9407077]
- PSEN2: Ser7 [HPRD, KEA, PhosphoSite, phosphoELM; PMID 8972483]; Ser9 [HPRD, KEA, PhosphoSite, phosphoELM; PMID 8972483]; Ser19 [HPRD, KEA, PhosphoSite, phosphoELM; PMID 8972483]; Ser334 [KEA; PMID 9558331]; Ser335 [HPRD, KEA, PhosphoSite, phosphoELM; PMID 9558331]
- PSMA3: Ser236 [KEA; PMID 8619999]; Ser243 [HPRD, KEA, PhosphoSite, phosphoELM; PMID 12376572, 15302935, 17081983, 8619999]; Ser250 [HPRD, KEA, PhosphoSite, phosphoELM; PMID 12376572, 15302935, 17081983, 8619999]
- PTEN: Thr366 [HPRD, KEA, PhosphoSite, SIGNOR, phosphoELM; PMID 12297295, 16107342]; Ser370 [HPRD, KEA, PhosphoSite, SIGNOR, phosphoELM; PMID 12297295, 11035045, 16107342]; Ser385 [HPRD, KEA, PhosphoSite, SIGNOR, phosphoELM; PMID 11035045, 12077256, 12297295, 15987703, 16107342]
- PTMA: Thr8 [HPRD, PhosphoSite, phosphoELM]; Thr13 [HPRD, KEA, PhosphoSite, phosphoELM; PMID 9099694]; Thr14 [HPRD, KEA, phosphoELM; PMID 9099694]
- PTPN1: Ser352 [HPRD, KEA, PhosphoSite, phosphoELM; PMID 18691976, 20068231, 9600099]; Ser378 [HPRD, KEA, PhosphoSite, phosphoELM; PMID 9600099]; Ser386 [HPRD, KEA, PhosphoSite, phosphoELM; PMID 8491187, 9600099]
- PTPRC: Ser842 [KEA; PMID 10066810, 15302935]; Ser954 [KEA; PMID 10066810]; Ser955 [KEA; PMID 10066810, 15302935]; Ser1001 [HPRD, PhosphoSite, SIGNOR, phosphoELM; PMID 10066810]; Ser1002 [HPRD, KEA; PMID 10066810]; Ser1004 [HPRD, PhosphoSite, SIGNOR, phosphoELM; PMID 10066810]; Ser1005 [HPRD, PhosphoSite, SIGNOR, phosphoELM; PMID 10066810]; Ser1009 [HPRD, PhosphoSite, SIGNOR, phosphoELM; PMID 10066810]
- RELA: Ser529 [KEA, PhosphoSite, phosphoELM; PMID 10938077]
- RGS19: Ser24 [HPRD, KEA, PhosphoSite, SIGNOR, phosphoELM; PMID 10760275, 10993892]; Ser151 [HPRD, KEA, PhosphoSite, phosphoELM; PMID 10993892]
- RIGI: Thr770 [SIGNOR; PMID 21068236]
- RNF7: Thr10 [HPRD, KEA, PhosphoSite, phosphoELM; PMID 12748192]
- RRAD: Ser214 [HPRD, KEA, PhosphoSite, phosphoELM; PMID 9677319]
- SAT1: Thr10 [HPRD, KEA, phosphoELM; PMID 8954982]; Ser146 [HPRD, KEA, PhosphoSite, SIGNOR, phosphoELM; PMID 8954982]; Ser149 [HPRD, KEA, PhosphoSite, SIGNOR, phosphoELM; PMID 8954982]
- SCN2A: Ser1112 [SIGNOR; PMID 19064667]; Ser1124 [SIGNOR; PMID 19064667]; Ser1126 [SIGNOR; PMID 19064667]
- SET: Ser9 [SIGNOR; PMID 23374587]
- SLC18A2: Ser511 [HPRD, KEA, PhosphoSite, SIGNOR, phosphoELM; PMID 18088087, 9045708]; Ser513 [HPRD, KEA, PhosphoSite, SIGNOR, phosphoELM; PMID 9045708]
- SMC3: Ser1067 [HPRD, PhosphoSite, SIGNOR, phosphoELM; PMID 18442975]
- SNCA: Ser129 [HPRD, PhosphoSite, phosphoELM; PMID 10617630, 10852916]
- SP1: Thr579 [HPRD, KEA, phosphoELM; PMID 9153193]
- SPIB: Ser37 [HPRD, KEA, SIGNOR, phosphoELM; PMID 10618498]; Ser129 [HPRD, KEA, SIGNOR, phosphoELM; PMID 10618498]; Ser144 [HPRD, KEA, SIGNOR, phosphoELM; PMID 10618498, 17570479]; Ser146 [HPRD, KEA, SIGNOR, phosphoELM; PMID 10618498]
- SPP1: Ser148 [KEA; PMID 8663267]
- SRPK1: Ser51 [HPRD, PhosphoSite, phosphoELM]; Ser555 [PhosphoSite, phosphoELM]
- SSB: Ser366 [HPRD, KEA, PhosphoSite, phosphoELM; PMID 10715123, 15485924, 16083285, 17081983, 9054510, 97207017]
- STX1A: Ser14 [HPRD, KEA, PhosphoSite, SIGNOR, phosphoELM; PMID 10844023, 18510355, 9930733, 15822905]
- SUB1: Ser11 [PhosphoSite, phosphoELM]; Ser13 [HPRD, PhosphoSite, phosphoELM]; Ser15 [HPRD, PhosphoSite, phosphoELM]; Ser17 [HPRD, PhosphoSite, phosphoELM]; Ser19 [HPRD, PhosphoSite, phosphoELM]
- SUZ12: Ser583 [SIGNOR; PMID 36351927]
- TCF7L2: Ser58 [HPRD, KEA, PhosphoSite, SIGNOR, phosphoELM; PMID 11711551]; Ser59 [HPRD, KEA, PhosphoSite, SIGNOR, phosphoELM; PMID 11711551, 18452278]; Ser60 [HPRD, KEA, PhosphoSite, SIGNOR, phosphoELM; PMID 11711551, 18452278]
- TNF: Ser2 [HPRD, KEA, phosphoELM; PMID 8597870]
- TOP2A: Thr1343 [HPRD, KEA, PhosphoSite, phosphoELM; PMID 11940573, 17081983, 7499337, 8939955, 9804834]; Ser1377 [HPRD, KEA, PhosphoSite, phosphoELM; PMID 15302935, 17081983, 7961967, 9761967]; Ser1525 [HPRD, KEA, PhosphoSite, phosphoELM; PMID 16565220, 17081983, 7961967, 9761967]
- TP53: Ser392 [KEA; PMID 10348343, 10747897, 1088347, 10884347, 16083285, 16552184, 9315650]
- TP73: Thr27 [PhosphoSite]
- TYMS: Ser124 [PhosphoSite]
- UBA1: Ser13 [HPRD, KEA, PhosphoSite, phosphoELM; PMID 8663123]
- UBE2R2: Ser233 [HPRD, KEA, PhosphoSite, SIGNOR, phosphoELM; PMID 12037680, 18669648]
- VAMP4: Ser30 [HPRD, KEA, PhosphoSite, phosphoELM; PMID 14608369, 15345747, 17081983]
- VDR: Ser208 [KEA; PMID 8384219, 8622969]; Ser258 [HPRD, PhosphoSite, phosphoELM]
- VPS72: Ser41 [KEA, phosphoELM; PMID 7702631]; Ser51 [KEA, phosphoELM; PMID 7702631]; Ser59 [KEA, phosphoELM; PMID 7702631]; Ser71 [KEA, phosphoELM; PMID 7702631]
- VTN: Thr69 [HPRD, KEA, PhosphoSite, phosphoELM; PMID 17570479, 9733784]; Thr76 [HPRD, KEA, PhosphoSite, phosphoELM; PMID 17570479, 9733784]
- WAS: Ser483 [HPRD, KEA, PhosphoSite, SIGNOR, phosphoELM; PMID 12769847, 18088087]; Ser484 [HPRD, KEA, PhosphoSite, SIGNOR, phosphoELM; PMID 12769847, 18088087]
- XK: Ser383 [KEA, phosphoELM; PMID 9647734]
- XRCC1: Ser485 [HPRD, PhosphoSite, phosphoELM]; Thr488 [HPRD, PhosphoSite, phosphoELM]; Ser518 [HPRD, KEA, PhosphoSite, SIGNOR, phosphoELM; PMID 15367657, 18452278]; Thr519 [HPRD, KEA, PhosphoSite, SIGNOR, phosphoELM; PMID 15066279, 18452278, 15367657]; Thr523 [HPRD, KEA, PhosphoSite, SIGNOR, phosphoELM; PMID 15367657, 18452278]